Candidate Homo sapiens genes, from OCR of the figure and alias matching: NR0B1, MPZ, PMP22, SUGCT, ETFA, SEM1

Caption: Scheme of Gal-3-dependent modulation of chronic DSS-induced colitis. The main mechanism by which Gal-3 regulates immunosuppressive capacity of regulatory DCs in the gut is relied on the TLR-4-dependent activation of IDO-1/KYN pathway and consequent expansion of colon-infiltrated Tregs, which suppress Th1 and Th17 cell-driven colon inflammation.
Paper: Galectin-3 Regulates Indoleamine-2,3-dioxygenase-Dependent Cross-Talk between Colon-Infiltrating Dendritic Cells and T Regulatory Cells and May Represent a Valuable Biomarker for Monitoring the Progression of Ulcerative Colitis. Vladislav Volarevic, et al. Cells. 2019 Jul;8(7):709. PMC6678202, F10
Pathway figure: Scheme of Gal-3-dependent modulation of chronic DSS-induced colitis
